Gall1999_CalciumBursting_BetaCellModel_C (BioModels MODEL1201140000)

Publication: PMID 10388739

This a model from the article:
Effect of Na/Ca exchange on plateau fraction and [Ca]i in models for bursting in pancreatic beta-cells.
Gall D, Susa I. Biophys J. 1999 Jul;77(1):45-53. 10388739 ,
Abstract:
In the presence of an insulinotropic glucose concentration, beta-cells, in intact pancreatic islets, exhibit periodic bursting electrical activity consisting of an alternation of active and silent phases. The fraction of time spent in the active phase over a period is called the plateau fraction and is correlated with the rate of insulin release. However, the mechanisms that regulate the plateau fraction remain unclear. In this paper we investigate the possible role of the plasma membrane Na+/Ca2+ exchange of the beta-cell in controlling the plateau fraction. We have extended different single-cell models to incorporate this Ca2+-activated electrogenic Ca2+ transporter. We find that the Na+/Ca2+ exchange can provide a physiological mechanism to increase the plateau fraction as the glucose concentration is raised. In addition, we show theoretically that the Na+/Ca2+ exchanger is a key regulator of the cytoplasmic calcium concentration in clusters of heterogeneous cells with gap-junctional electrical coupling.
This model was taken from the CellML repository and automatically converted to SBML.
The original model was: Gall and Susa(1999)_Model C
The original CellML model was created by:
Catherine Lloyd
The University of Auckland
The Bioengineering Institute


Rules and equations
- d(V_membrane)/dt = (-(i_K + i_Ca + i_K_Ca + i_Na_Ca)) / Cm
- d(n)/dt = lamda * (n_infinity - n) / tau_n
- d(Ca_i)/dt = f * ((-alpha) * (i_Ca - 2 * i_Na_Ca) - k_Ca * Ca_i) + k_rel * (Ca_ret - Ca_i) - k_pump * Ca_i
- d(Ca_ret)/dt = (-k_rel) * (Ca_ret - Ca_i) + k_pump * Ca_i
- i_K = g_K * n * (V_membrane - V_K)
- n_infinity = 1 / (1 + exp((V_n - V_rapidly_activating_K_current_n_gate) / S_n))
- tau_n = c / (exp((V_rapidly_activating_K_current_n_gate - V_) / a) + exp((V_ - V_rapidly_activating_K_current_n_gate) / b))
- i_Ca = g_Ca * m_infinity * (V_membrane - V_Ca)
- m_infinity = 1 / (1 + exp((V_m - V_calcium_current_m_gate) / S_m))
- i_K_Ca = g_K_Ca * Ca_i / (K_d + Ca_i) * (V_membrane - V_K)
- i_Na_Ca = g_Na_Ca * Ca_i^nH / (K_1_2^nH + Ca_i^nH) * (V_membrane - V_Na_Ca)
- V_Na_Ca = RT_F * 3 * ln(Na_o / Na_i - ln(Ca_o / Ca_i))

Parameters
time_environment (time); V_membrane (V) = -76; Cm = 5310; V_K = -75; g_K = 2700; n = 0.1; lamda = 0.85; V_n = -15; S_n = 5.6; a = 65; b = 20; c = 6
V_ = -75; V_rapidly_activating_K_current_n_gate (V); time_rapidly_activating_K_current_n_gate (time); V_Ca = 25; g_Ca = 1000; V_m = -20; S_m = 12; V_calcium_current_m_gate (V); time_calcium_current_m_gate (time); g_K_Ca = 30000; K_d = 70; g_Na_Ca = 1000
K_1_2 = 1.5; RT_F = 26.54; nH = 5; Ca_i = 0.52; Ca_o = 2600; Na_i = 10; Na_o = 140; Ca_ret = 0.7; f = 0.001; k_Ca = 0.64; k_rel = 0.0006; k_pump = 0.2
alpha = 6e-05